pitavastatin
Rattus, Comparative Toxicogenomics Database, MeSH C108475

Interactions in context:
- pitavastatin inhibits the reaction [ABCB11 protein affects the import of Taurocholic Acid] (PMID 15901796)
